RHEA:71119: hispidin + NADPH + O2 + H(+) = 3-hydroxyhispidin + NADP(+) + H2O

Left side:
- hispidin [hispidin(1−)]: CHEBI:190288; formula C13H9O5, charge -1; SMILES O=c1cc([O-])cc(/C=C/c2ccc(O)c(O)c2)o1
- NADPH [NADPH(4−)]: CHEBI:57783; formula C21H26N7O17P3, charge -4; SMILES NC(=O)C1=CN([C@@H]2O[C@H](COP(=O)([O-])OP(=O)([O-])OC[C@H]3O[C@@H](n4cnc5c(N)ncnc54)[C@H](OP(=O)([O-])[O-])[C@@H]3O)[C@@H](O)[C@H]2O)C=CC1
- O2 [dioxygen]: CHEBI:15379; formula O2, charge 0; SMILES O=O
- H(+) [hydron]: CHEBI:15378; formula H, charge 1; SMILES [H+]
Right side:
- 3-hydroxyhispidin [3-hydroxyhispidin(1−)]: CHEBI:190289; formula C13H9O6, charge -1; SMILES O=c1oc(/C=C/c2ccc(O)c(O)c2)cc([O-])c1O
- NADP(+) [NADP(3−)]: CHEBI:58349; formula C21H25N7O17P3, charge -3; SMILES NC(=O)c1ccc[n+]([C@@H]2O[C@H](COP(=O)([O-])OP(=O)([O-])OC[C@H]3O[C@@H](n4cnc5c(N)ncnc54)[C@H](OP(=O)([O-])[O-])[C@@H]3O)[C@@H](O)[C@H]2O)c1
- H2O [water]: CHEBI:15377; formula H2O, charge 0; SMILES O
Reaction SMILES (left to right): O=C1C=C([O-])C=C(/C=C/C2=CC(O)=C(O)C=C2)O1.NC(=O)C1=CN([C@@H]2O[C@H](COP(=O)([O-])OP(=O)([O-])OC[C@H]3O[C@@H](N4C=NC5=C4N=CN=C5N)[C@H](OP(=O)([O-])[O-])[C@@H]3O)[C@@H](O)[C@H]2O)C=CC1.O=O.[H+]>>O=C1OC(/C=C/C2=CC(O)=C(O)C=C2)=CC([O-])=C1O.NC(=O)C1=CC=C[N+]([C@@H]2O[C@H](COP(=O)([O-])OP(=O)([O-])OC[C@H]3O[C@@H](N4C=NC5=C4N=CN=C5N)[C@H](OP(=O)([O-])[O-])[C@@H]3O)[C@@H](O)[C@H]2O)=C1.[H]O[H]
Status: approved, chemically balanced.
Cross-references: MetaCyc RXN-19085

Enzymes curated in Swiss-Prot (1 proteins, 1 organisms):
- Neonothopanus nambi (Agaricus nambi): h3h, Hispidin-3-hydroxylase (A0A3G9K5C8; physiological direction left-to-right; experimental; PMID:26094784)

Literature: PMID:26094784, PMID:32917724
